Organism: Homo sapiens

Regulation collected from pathway and interaction resources:
1. Signalling regulators without a cited paper, each activates (majority of sources) or inhibits [this gene product]: NOS3 [Cui2007, Wang]
2. Binding partners, no direction known: AIP [IntAct, Lit-BM-17; PMID 17329248]; [this gene product] [DIP, HINT, HPRD, IntAct, Lit-BM-17; PMID 19828435, 23582272, 23899287, 25221665, 28165743, 28574706, 28759228, 28796496, 29093293, 29113762, 30070482, 30128073, 33105987, 12271124]

Intercellular roles and location: intracellular, plasma membrane, receptor

Target: PDE2A
Identifier: O00408
Protein name: cGMP-dependent 3',5'-cyclic phosphodiesterase